Reaction: 1-9,12-octadecadienoyl-2-5,8,11,14,17-eicosapentaenoyl-sn-glycerol-3-phosphate + choline = Phosphatidylcholine(18:2(9Z,12Z)/20:5(5Z,8Z,11Z,14Z,17Z)) + H2O
Not balanced or not checked.
Compounds:
- 1-9,12-octadecadienoyl-2-5,8,11,14,17-eicosapentaenoyl-sn-glycerol-3-phosphate (MNXM1093569; biggM:pa182n6205n3)
- choline (MNXM90; chebi:15354), C5H14NO, charge 1, SMILES C[N+](C)(C)CCO
- Phosphatidylcholine(18:2(9Z,12Z)/20:5(5Z,8Z,11Z,14Z,17Z)) (MNXM1093789; biggM:pc182n6205n3)
- H2O (WATER; mnx:WATER), H2O, charge 0, SMILES [H]O[H]

The same reaction in each source database:
- BiGG: Choline C5H14NO + H+ + 1-9,12-octadecadienoyl-2-5,8,11,14,17-eicosapentaenoyl-sn-glycerol-3-phosphate = H2O H2O + Phosphatidylcholine(18:2(9Z,12Z)/20:5(5Z,8Z,11Z,14Z,17Z))

Names: Phospholipase D (18:2(9Z,12Z)/20:5(5Z,8Z,11Z,14Z,17Z)) (phosphatidylcholine)

Source identifiers: BiGG PLDPC_LNA_EPA_c
MetaNetX MNXR162128
